Pathway figure: Proposed CXCR4–CXCR7 crosstalk affecting major signaling pathways related to cell survival, proliferation, and migration
Paper: CXCL12 modulation of CXCR4 and CXCR7 activity in human glioblastoma stem-like cells and regulation of the tumor microenvironment. Roberto Würth, et al. Front Cell Neurosci. 2014;8:144. PMC4036438, F1

Caption: Schematic diagram of proposed CXCR4–CXCR7 crosstalk affecting major signaling pathways related to cell survival, proliferation, and migration. CXCL12 binds to CXCR4 and CXCR7, which can form homodimers or heterodimers. CXCR4–CXCR7 heterodimerization induces a conformational change of CXCR4/G-proteins and blocks signaling. CXCL12–CXCR4 interaction activated by CXCL12 triggers GPCR signaling through PI3K/Akt, PLC/IP3, and ERK1/2 pathways, and mobilization of Ca2+ from endoplasmic reticulum via inhibition of adenyl cyclase mediated cAMP production, thus regulating cell survival, proliferation, and chemotaxis. Beta-arrestin pathway can be activated through GRK to internalize CXCR4. When CXCR7 binds CXCL12, activation of the β-arrestin may lead to scavenging of CXCL12. In glioblastoma CXCL12/CXCR7 also controls cell survival through ERK1/2. AC, adenylyl cyclase; PLC, phospholipase C; PIP2; phosphatidylinositol 4,5-bisphosphate; IP3, inositol 1,4,5 trisphosphate; PI3K, phosphoinositide-3 kinase; ERK1/2, extracellular regulated kinase 1/2; GRK, GPCR kinase
